A KEGG ortholog group

## Pathways
- Efferocytosis (map04148)
- NOD-like receptor signaling pathway (map04621)

## Diseases
- Oocyte/zygote/embryo maturation arrest (H01897)

## Functional classification
- KEGG Orthology (KO) > Brite Hierarchies > Protein families: signaling and cellular processes > Transporters
- Transporters > Other transporters > Pores ion channels

The ortholog described above: pannexin 1
KEGG ortholog K03443
Symbol: PANX1

## Genes in model organisms
- Homo sapiens (human): PANX1
- Mus musculus (house mouse): Panx1
- Rattus norvegicus (rat): Panx1
- Danio rerio (zebrafish): panx1a, panx1b

## Cross-references
- TC: 1.A.25.2.1

## References
- Bunse S et al. Intracellular cysteine 346 is essentially involved in regulating Panx1 channel activity. J Biol Chem 285:38444-52 (2010) doi:10.1074/jbc.M110.101014
- Baranova A et al. The mammalian pannexin family is homologous to the invertebrate innexin gap junction proteins. Genomics 83:706-16 (2004) doi:10.1016/j.ygeno.2003.09.025
